methylglyoxal degradation III
Source: HumanCyc, through Pathway Commons. Organism: Homo sapiens.
Genes (3): AKR1B1, AKR1B10, CYP2E1
Small molecules (3): (S)-propane-1,2-diol; hydroxyacetone; methylglyoxal
Pathway Commons derived these pairs by rule from the database's reactions. Any PMIDs belong to those reactions, and may not test the pair.

Relations between its molecules:
- AKR1B1 catalyses a step that precedes the step catalysed by AKR1B10 [PMID 1537826].
- AKR1B10 catalyses a step that precedes the step catalysed by AKR1B1 [PMID 1537826].
- CYP2E1 catalyses a step that precedes the step catalysed by AKR1B10 [PMID 8627510]; AKR1B1 [PMID 1537826, 8627510, 8853285, 9823300, 12071861, 16037240].
- methylglyoxal is consumed under control of AKR1B10; AKR1B1 [PMID 1537826, 9823300, 10510318, 12071861]; CYP2E1 [PMID 8627510].
- hydroxyacetone is consumed under control of AKR1B10.
- methylglyoxal is used to produce hydroxyacetone [PMID 1537826, 9823300, 12071861].
- hydroxyacetone is used to produce (S)-propane-1,2-diol [PMID 1537826, 9823300, 12071861].
- AKR1B1 controls production of hydroxyacetone [PMID 1537826, 9823300, 12071861].
- AKR1B10 controls production of (S)-propane-1,2-diol, hydroxyacetone.
- CYP2E1 controls production of hydroxyacetone [PMID 1537826, 8627510, 8853285, 16037240].